Pathway figure: Regulation of Signal Transduction by DJ-1
Paper: Regulation of Signal Transduction by DJ-1. Stephanie E. Oh, et al. Adv Exp Med Biol. ;1037:97-131. PMC5821264, F3
Automatic matches of the figure's words to Homo sapiens gene names (unchecked): PDK1, PTEN, VHL, TSC2, TSC1, GSK3B, RHEB, MDM2, BNIP3, HK1

Caption: 1. DJ-1 increases phosphorylated Akt, and activates the PI3k/Akt pathway, which contributes to oncogenesis and neuronal survival (; ; ; )2. Under hypoxic conditions, DJ-1 mediates the activation of HIF1 that regulates the expression of many genes needed for cells to adapt to hypoxic conditions. DJ-1 does this by increasing mTORC activity through PI3k/Akt pathway modulation, decreasing p53 activation, and increasing AMPK activation of mTORC (), as well as by inhibiting HIF-VHL interaction through direct binding with VHL ()3. There may be significant cross talk and feedback regulation between p53, DJ-1, and the Akt pathway. p53 may inhibit DJ-1 activation through phosphorylation () and may also decrease DJ-1 protein levels through a posttranscriptional route (). p53 negatively regulates the IGF-1/PI3k/Akt pathway by increasing the transcription of target genes such as IGF-BP3 or PTEN (), and is also conversely regulated by Akt, which activates the E3 ubiquitin ligase MDM2, a trigger for p53 degradation (). Oxidative stress may induce DJ-1-mediated phosphorylation/activation of p53 (), a process that may be mediated by active Akt (). Active p53 may then respond appropriately to stress by activating transcriptional programs (). In a negative feedback loop, p53 can also decrease DJ-1 levels and attenuate Akt activation, preventing abnormal cellular transformation ()4. PD pathogenic mutants (L166P, D146A) of DJ-1 lose the ability to inhibit GSK-3β through the regulation of the Akt pathway and may contribute to increased tau phosphorylation and PD pathogenesis ()5. By activating the PI3K/Akt pathway, DJ-1 may increase the activity of downstream transcription factor c-myc to modulate the expression of human telomerase reverse transcriptase (hTERT), which is implicated in cellular differentiation and neoplastic transformation ()6. DJ-1 may play a role in modulating recruitment of Akt to the membrane in an ROS-dependent manner ()7. DJ-1 binds mRNAs of PI3K/Akt pathway (Akt1, IGF2) and may release them to be translated under oxidative stress ()8. DJ-1 may decrease ceramide-induced autophagy and cell death through its effects on the PI3k/ AKT pathway ()9. DJ-1 may bind PTEN directly in a manner dependent on the redox status of its Cys-106 residue (). And under nitrosative stress, DJ-1 may directly bind and inhibit PTEN activity via transnitrosylation[positive regulation is indicated by pointed arrows, and negative regulation is indicated by blunted arrows. Direct or known regulation is indicated by solid lines; indirect or unknown regulation is indicated by dotted lines]
